# Benserazide
KEGG drug group DG01296

Class:
* Cardiovascular agent
* DG01617  Catecholamine synthesis inhibitors

Members:
* D03082  Benserazide (USAN/INN)
* D01653  Benserazide hydrochloride (JP18)
